Regulated entity: PDCD10
Type: protein
Organism: Homo sapiens
Identifier: Q9BUL8
Protein name: Programmed cell death protein 10

Curated causal relations that act on it:
- PTPN13 (Tyrosine-protein phosphatase non-receptor type 13) down-regulates PDCD10 by dephosphorylation.
  Evidence (PMID 17657516; Homo sapiens): We also show that ccm3 directly binds to serine/threonine kinase 25 (stk25, ysk1, sok1) and the phosphatase domain of fas-associated phosphatase-1 (fap-1, ptpn13, ptp-bas, ptp-bl).
- PTPN13 (Tyrosine-protein phosphatase non-receptor type 13) down-regulates the activity of PDCD10 by dephosphorylation.
  Evidence (PMID 17657516; Homo sapiens): In addition, our yeast two-hybrid analysis revealed that CCM3 also binds to the 270-kDa nonreceptor protein tyrosine phos- phatase FAP-1 in a region predicted to contain the C- terminal phosphatase domain [23]. We have shown that this catalytic domain is capable to dephosphorylate CCM3. By dephosphorylation, FAP-1 might therefore negatively reg- ulate CCM3 activity and downstream signaling.
- STK25 (Serine/threonine-protein kinase 25) acts, with unknown effect, on PDCD10 by phosphorylation at Thr43 (VNLSAAQtLRAAFIK), Ser39 (ELERVNLsAAQTLRA).
  Evidence (PMID 19370760; Homo sapiens): Stk25 phosphorylates ccm3 at serine 39 and threonine 43